Pathway figure: Genome-Wide Association Studies Identified Three Independent Polymorphisms Associated with Alpha-Tocopherol Content in Maize Kernels
Paper: Genome-Wide Association Studies Identified Three Independent Polymorphisms Associated with α-Tocopherol Content in Maize Kernels. Qing Li, et al. PLoS One. 2012;7(5):e36807. PMC3352922, F1
Text mining of the figure suggests these Homo sapiens genes: PDP1

Caption: The three tocopherol compounds measured in this study (red) and the key genes involved in this process (blue) are shown. DMPBQ, 2,3-dimethyl-5-phytyl-1,4-benzoquinone; GGDP, geranylgeranyl diphosphate; HGA, homogentisic acid; HGGT, homogentisic acid geranylgeranyl transferase; HPP, p-hydroxyphenylpyruvate; HPPD, HPP dioxygenase; MPBQ, 2-methyl-6-phytyl-1,4-benzoquinone; PDP, phytyl-diphosphate; VTE1, tocopherol cyclase; VTE2, homogentisate phytyltransferase; VTE3, MPBQ methyltransferase; VTE4, tocopherol methyltransferase; VTE5, phytol kinase.
